Pathway figure: Identified molecular targets involved in ELFEF-induced enhancement of adult hippocampal neurogenesis and osteogenesis
Paper: Impact of electromagnetic fields on stem cells: common mechanisms at the crossroad between adult neurogenesis and osteogenesis. Lucia Leone, et al. Front Cell Neurosci. 2015;9:228. PMC4466452, F1
Candidate Homo sapiens genes, from OCR of the figure and alias matching: CTNNB1, MSC, RUNX2
Candidate Mus musculus genes, from OCR of the figure and alias matching: Ctnnb1, H3, Msc, Runx2

Caption: Schematic representation of identified molecular targets involved in ELFEF-induced enhancement of adult hippocampal neurogenesis and osteogenesis. Experimental evidence demonstrates that ELFEFs affect key molecular players involved in the up-regulation of pro-neuronal genes in hippocampal neural stem cells (NSCs, upper panel) and bone-related genes in mesenchymal stem cells (MSCs, lower panel). In hippocampal NSCs ELFEFs enhance pro-neuronal gene expression by a mechanism involving: (i) Ca2+-dependent phosphorylation/activation of CREB and its binding on pro-neuronal gene promoters; (ii) increased recruitment of the HAT CREB-binding protein (CBP) on the same regulatory sequences; (iii) enhanced histone 3 (H3) acetylation on lysine 9 (H3Ac) of pro-neuronal gene promoters (i.e., NeuroD1 and Neurogenin1). In MSCs ELFEF-induced up-regulation of bone-related genes has been also linked to intracellular Ca2+signaling and enhanced expression of the transcription factor Runx2 which is known to bind the regulatory sequences of osteogenic genes promoting their expression. Question marks indicate putative common molecular targets of ELFEFs in NSCs and MSCs including: (i) Wnt/β-catenin signaling regulating pro-neuronal and osteogenic gene expression at transcriptional and epigenetic levels; (ii) activation of p300 or other HATs by Runx2, resembling the pCREB/CBP pathway activated by ELFEFs in hippocampal NSCs.
